Reaction: H2O2 + Coniferyl alcohol <-> 2 H2O + Coniferaldehyde (SABIO-RK)

Lupinus albus: peroxidase (EC 1.11.1.7). Source: A biochemical and molecular characterization of LEP1, an extensin peroxidase from lupin (PMID 12882982).
  H2O2 + Coniferyl alcohol => Coniferaldehyde + H2O; tissue leaf; pH 5, 25 °C; concentration(H2O2) 0.005 M, Vmax 114.5 mol s^-1 g^-1, Km(Coniferyl alcohol) 0.00083 M